MNXR96954: Copper transport out via permease (no H+)

Reaction: Cu(+) [side 1] = Cu(+) [side 2]
Mass and charge balanced. Transport between compartments.

The same reaction in each source database:
- BiGG CUt2pp (Copper transport out via permease (no H+)): Cu+ [periplasm] = Cu+ [cytosol]
- BiGG CUtex (Copper (Cu+1) transport via diffusion (extracellular to periplasm)): Cu+ [periplasm] = Cu+ [extracellular]
- BiGG EX_cu_e (Cu+ exchange): Cu+ [model boundary] = Cu+ [extracellular]
- Rhea 75211: Cu(+)(out) = Cu(+)(in)
- ModelSEED rxn29147 (TRANS-RXN0-280.ce; Cu+ export; copper (Cu+1) transport via diffusion): Cu(I) [inside] = Cu(I) [outside]
- ModelSEED rxn39048 (copper (Cu+1) transport via diffusion (extracellular to periplasm); CUtex; Cu+ export; TRANS-RXN0-280.ce; copper (Cu+1) transport via diffusion): Cu(I) [inside] = Cu(I) [outside]
